# Indolethylamine N-methyltransferase (gene INMT, UniProt O95050, HMDBP00415, locus 7p14.3); also called Amine N-methyltransferase, Aromatic alkylamine N-methyltransferase, Arylamine N-methyltransferase, Indolamine N-methyltransferase, Thioether S-methyltransferase, TEMT

Organism: Homo sapiens
EC: 2.1.1.49, 2.1.1.96
Location: Cytoplasm
General function: Involved in methyltransferase activity
Specific function: Functions as thioether S-methyltransferase and is active with a variety of thioethers and the corresponding selenium and tellurium compounds, including 3-methylthiopropionaldehyde, dimethyl selenide, dimethyl telluride, 2-methylthioethylamine, 2-methylthioethanol, methyl-n-propyl sulfide and diethyl sulfide. Plays an important role in the detoxification of selenium compounds (By similarity). Catalyzes the N-methylation of tryptamine and structurally related compounds.
Domains: NNMT_PNMT_TEMT (PF01234)

## Reactions
2-(1-{[(1-{3-[(E)-2-(7-chloro-6-hydroxyquinolin-2-yl)ethenyl]phenyl}-3-[2-(2-hydroxypropan-2-yl)phenyl]propyl)sulfanyl]methyl}cyclopropyl)acetic acid = {[1-(carboxymethyl)cyclopropyl]methyl}(1-{3-[(E)-2-(7-chloro-6-hydroxyquinolin-2-yl)ethenyl]phenyl}-3-[2-(2-hydroxypropan-2-yl)phenyl]propyl)methylsulfanium (predicted data)
2-(1-{[(1-{3-[(E)-2-(7-chloroquinolin-2-yl)ethenyl]-4-hydroxyphenyl}-3-[2-(2-hydroxypropan-2-yl)phenyl]propyl)sulfanyl]methyl}cyclopropyl)acetic acid = {[1-(carboxymethyl)cyclopropyl]methyl}(1-{3-[2-(7-chloroquinolin-2-yl)ethenyl]-4-hydroxyphenyl}-3-[2-(2-hydroxypropan-2-yl)phenyl]propyl)methylsulfanium (predicted data)
2-(1-{[(1-{3-[(E)-2-(7-chloroquinolin-2-yl)ethenyl]phenyl}-3-[2-(1,2-dihydroxypropan-2-yl)phenyl]propyl)sulfanyl]methyl}cyclopropyl)acetic acid = {[1-(carboxymethyl)cyclopropyl]methyl}(1-{3-[(E)-2-(7-chloroquinolin-2-yl)ethenyl]phenyl}-3-[2-(1,2-dihydroxypropan-2-yl)phenyl]propyl)methylsulfanium (predicted data)
2-(1-{[(1-{3-[(E)-2-(7-chloroquinolin-2-yl)ethenyl]phenyl}-3-[2-(2-hydroxypropan-2-yl)phenyl]propyl)sulfanyl]methyl}-2-hydroxycyclopropyl)acetic acid = {[1-(carboxymethyl)-2-hydroxycyclopropyl]methyl}(1-{3-[(E)-2-(7-chloroquinolin-2-yl)ethenyl]phenyl}-3-[2-(2-hydroxypropan-2-yl)phenyl]propyl)methylsulfanium (predicted data)
S-Adenosylmethionine + an amine = S-Adenosylhomocysteine + a methylated amine (experimental data)
reaction R02174 (experimental data)
reaction R02910 (experimental data)
reaction R09370 (experimental data)

## Associated metabolites
5-Hydroxyindoleacetaldehyde; N-Methylserotonin; Serotonin; Tryptamine; N-Methyltryptamine; S-Adenosylmethionine; S-Adenosylhomocysteine; L-Methionine; Dimethylsulfide; Trimethyl sulfonium; Dimethyl selenide; Trimethylselenonium

## Pathways
Selenocompound metabolism (map00450); Tryptophan metabolism (map00380); Tryptophan metabolism (map00380)

## Gene Ontology
Biological process: amine metabolic process; response to toxin
Cellular component: cytosol
Function: catalytic activity; transferase activity; transferase activity, transferring one-carbon groups; methyltransferase activity
Molecular function: amine N-methyltransferase activity; thioether S-methyltransferase activity

## References
PMID 15489334, PMID 12853948, PMID 10552930, PMID 15014171